Source: MetaCyc pathway diagram

Processes:
1. cyanurate + H2O => biuret + CO2
   catalysed by: AtzD (inhibited by barbiturate); TrzD (inhibited by Zn2+, barbiturate)
2. biuret + H2O => ammonium + urea-1-carboxylate
   catalysed by: AtzE; biuret amidohydrolase; AtzF
3. urea-1-carboxylate + H2O + 3 H+ => 2 CO2 + 2 ammonium
   catalysed by: urea amidolyase (needs or is activated by Mg2+); AtzF

The pathway described above is: cyanuric acid degradation II

Identifier: PWY-5169
